Curated model of A. baumannii AB0057 (BioModels MODEL2406250011): Selenoamino acid metabolism
Organism: Acinetobacter baumannii AB0057
1 reaction and 1 gene.

1. Se-Adenosylselenohomocysteine hydrolase, EC 3.3.1.1
   H2O + Se-Adenosylselenohomocysteine → Adenosine + Selenohomocysteine  (cytoplasm)
   Genes: g.1744.peg.2573